Notch signaling
Organism: Caenorhabditis elegans
Source: Armingol 2022

Ligand -> receptor pairs (+ joins subunits):
1. dsl-1 -> lin-12 (membrane-bound; Notch to Notch; literature supported)
2. lag-2 -> lin-12 (membrane-bound; Notch-Ligand to Notch; literature supported)
3. adm-4 -> lin-12 (membrane-bound; ADAM17 to Notch; literature supported)
4. sup-17 -> glp-1 (membrane-bound; ADAM (facilitates lin-12 signaling) to Notch; literature supported)
5. sup-17 -> lin-12 (membrane-bound; ADAM (facilitates lin-12 signaling) to Notch; literature supported)
6. osm-11 -> lin-12 (secreted; Notch-Ligand to Notch; literature supported)
7. lag-2 -> glp-1 (membrane-bound; DLL to Notch; literature supported)
8. apx-1 -> lin-12 (membrane-bound; DLL to Notch; literature supported)
9. arg-1 -> lin-12 (membrane-bound; DLL to Notch; literature supported)
10. dsl-2 -> lin-12 (membrane-bound; DLL to Notch; literature supported)
11. dsl-3 -> lin-12 (membrane-bound; DLL to Notch; literature supported)
12. dsl-4 -> lin-12 (membrane-bound; DLL to Notch; literature supported)
13. dsl-5 -> lin-12 (membrane-bound; DLL to Notch; literature supported)
14. dsl-6 -> lin-12 (membrane-bound; DLL to Notch; literature supported)
15. dsl-7 -> lin-12 (membrane-bound; DLL to Notch; literature supported)
16. apx-1 -> glp-1 (membrane-bound; DLL to Notch; literature supported)
17. arg-1 -> glp-1 (membrane-bound; DLL to Notch; literature supported)
18. dsl-1 -> glp-1 (membrane-bound; DLL to Notch; literature supported)
19. dsl-2 -> glp-1 (membrane-bound; DLL to Notch; literature supported)
20. dsl-3 -> glp-1 (membrane-bound; DLL to Notch; literature supported)
21. dsl-4 -> glp-1 (membrane-bound; DLL to Notch; literature supported)
22. dsl-5 -> glp-1 (membrane-bound; DLL to Notch; literature supported)
23. dsl-6 -> glp-1 (membrane-bound; DLL to Notch; literature supported)
24. dsl-7 -> glp-1 (membrane-bound; DLL to Notch; literature supported)

Ligand-side genes: adm-4 (Disintegrin and metalloproteinase domain-containing protein 17 homolog); apx-1 (Anterior pharynx in excess protein 1); arg-1; dsl-1 (Delta-like protein dsl-1); dsl-2; dsl-3; dsl-4; dsl-5; dsl-6; dsl-7; lag-2 (Protein lag-2); osm-11 (Notch ligand osm-11); sup-17 (Disintegrin and metalloproteinase domain-containing protein 10 homolog)
Receptor genes: glp-1 (Protein glp-1); lin-12 (Protein lin-12)